MNXR102815: Phosphatidylinositol-4-phosphate 4-phosphatase (C18:2,C18:1)

Reaction: 1-Phosphatidyl-1D-myo-inositol 4-phosphate (homo sapiens, C18:2, C18:1) + H2O = Phosphatidylinositol (homo sapiens, C18:2, C18:1) + phosphate
Not balanced or not checked.
Compounds:
- 1-Phosphatidyl-1D-myo-inositol 4-phosphate (homo sapiens, C18:2, C18:1) (MNXM146482; biggM:pail4p_hs_18_2_18_1)
- H2O (WATER; mnx:WATER), H2O, charge 0, SMILES [H]O[H]
- Phosphatidylinositol (homo sapiens, C18:2, C18:1) (MNXM147286; biggM:pail_hs_18_2_18_1)
- phosphate (MNXM9; chebi:43474), HO4P, charge -2, SMILES [H]OP(=O)([O-])[O-]

The same reaction in each source database:
- BiGG PI4PP_18_2_18_1 (Phosphatidylinositol-4-phosphate 4-phosphatase (C18:2,C18:1)): Phosphate + Phosphatidylinositol (homo sapiens, C18:2, C18:1) = H2O H2O + 1-Phosphatidyl-1D-myo-inositol 4-phosphate (homo sapiens, C18:2, C18:1)
